Pitx controls amphioxus asymmetric morphogenesis by promoting left-side development and repressing right-side formation
Pitx controls amphioxus asymmetric morphogenesis by promoting left-side development and repressing right-side formation. Chaofan Xing, et al. BMC Biol. 2021;19:166. PMC8377849, F10

A model for Pitx controlling the asymmetry of pharyngeal organs. At early neurula stage (before N4 stage), Pitx expression (gradient purple region) is in a gradient manner along the dorsal-ventral axis. During the process, Pitx promotes the development of organs on the left through directly activating expression of Lhx3, Prop1, or/and Pit (blue region). Meanwhile, Pitx is a dominant factor together with an unknown factor X, and both factors are located downstream of Nodal signaling pathway, inhibiting the formation of right-side organs by directly repressing expression of Hex, Nkx2.1, or/and FoxE4 (gradient green region) on the left side. D, dorsal; V, ventral; L, left side; R, right side

Text mining of the figure suggests these Homo sapiens genes: NODAL, LHX3, PROP1
Text mining of the figure suggests these Mus musculus genes: Nodal, Lhx3, Prop1
